Schematic presentation of a model of induction of beta cell apoptosis during viral infections
Murine Pancreatic Beta TC3 Cells Show Greater 2′, 5′-Oligoadenylate Synthetase (2′5′AS) Antiviral Enzyme Activity and Apoptosis Following IFN-α or Poly(I:C) Treatment than Pancreatic Alpha TC3 Cells. M. Li, et al. Exp Diabetes Res. 2009;2009:631026. PMC2771153, F9

Schematic presentation of a model of induction of beta cell apoptosis during viral infections. Virus infections result in production of IFN-α and dsRNA. IFN-α induces expression of 2′5′AS though the classical IFN-α signal transduction pathway, and dsRNA can lead to induction of IFN-α/β and to expression of 2′5′AS via TLR3-mediated signaling pathway. In the presence of dsRNA, 2′5′AS is activated. The 2′5′A oligomers generated by 2′5′AS stimulate RNaseL-induced apoptosis, which results in subsequent beta cell autoimmunity. 2′5′AS can also promote cellular apoptosis via an enzyme activity-independent pathway. In genetically predisposed individuals, increased insulin gene expression may produce dsRNA-like molecules that contribute to enhancement of the activation and induction of 2′5′AS in beta cells.

Automatic matches of the figure's words to Homo sapiens gene names (unchecked): OAS1, RNASEL, TLR3, INS
